Pathway figure: Figure describes the different effects of gut and brain serotonin on the osteoblast
Paper: Serotonin reuptake inhibitors and bone health: A review of clinical studies and plausible mechanisms. Ravisha Wadhwa, et al. Osteoporos Sarcopenia. 2017 Jun;3(2):75-81. PMC6372777, F2
Text mining of the figure suggests these Homo sapiens genes: TPH1, HTR2C, HTR1B, APC, GSK3B, CTNNB1, CLOCK, ATF4, CCND1, CCND2, CCNE1
Text mining of the figure suggests these Mus musculus genes: Tph1, Htr2c, Dkk1, Htr1b, Apc, Ctnnb1, Clock, Atf4, Ccnd1, Ccnd2, Ccne1

Caption: The figure describes the different effects of gut and brain serotonin on the osteoblast. The free circulating gut-derived serotonin directly signals the osteoblast by binding to the Htr1b receptor. The binding inhibits the phosphorylation of CREB by PKA, leading to the reduced expression of cyclin genes and thus decreased osteoblast proliferation. Wnt signaling plays a crucial role in the process, binding of Wnt to the frizzled receptor induces destabilsation of destruction complex, leading to the accumulation of unphosphorylated β-catenin which translocates to nucleus to form complex with members of T cells specific transcription factor of DNA binding proteins to regulate transcription of osteoblast target genes and osteoprotegrin. In contrast, serotonergic neurons signals to VMH neurons via Ht2C receptor inhibit synthesis of epinephrine and thus decrease symathetic tone. This decrease is relayed in osteoblasts by decreased signaling via β2 adrenergic receptor, which negatively controls osteoblast proliferation via a molecular clock gene/cyclin D1 and positively regulates bone resorption via activation of a PKA/ATF4-dependent pathway, leading to increased synthesis of receptor activator of nuclear factor kappa-B ligand. The inhibition of sympathetic activity by brain-derived serotonin thus results in increased formation and decreased resorption. 5HT, serotonin; LRP, low-density lipoprotein receptor-related protein’ TPH, tyrosine hydroxylase 1; VMH, ventro-medial hypothalamus; CREB, cAMP-responsive element binding protein; Adrβ2, adrenergic β2 receptor; APC, adenomatous polyposis coli; GSK, glycogen synthase kinase; PKA, phosphokinase A; ATF4, activating transcription factor 4.
